Organism: Homo sapiens
Source: CORUM
Cell line: Prostate cancer cells, HEK293 cells
Purification: coimmunoprecipitation; fluorescent resonance energy transfer; pull down
Reference: PMID 25559186

Subunits (2):
- TCAF2 (TRPM8 channel associated factor 2): TRPM8 channel-associated factor 2
- TRPM8 (transient receptor potential cation channel subfamily M member 8): Transient receptor potential cation channel subfamily M member 8

Complex: TCAF2-TRPM8 complex
TCAF1 and TCAF2 exert opposing regulatory effects on endogenous TRPM8 activity, the identification of TCAFs introduces a novel mechanism for modulation of TRPM8 channel activity.
Synonyms: TCAF2 (splice variant 2) -TRPM8 complex
Functions: regulation of calcium ion transmembrane transport
Disease: Functional interaction of TCAF1/TRPM8 also leads to a reduction in both the speed and directionality of migration of prostate cancer cells, which is consistent with an observed loss of expression of TCAF1 in metastatic human specimens, whereas TCAF2 promotes migration.
